SynGO synapse annotation of Myh10
GO-CAM causal activity model. Organism: Mus musculus.
Rationale: Supplemental Fig. S3: "FILIP regulates the subcellular distribution of NMHC IIb and modulates NMHC IIb binding to F-actins" Supplemental Fig. S6: "Knockdown of NMHC IIb results in the elongation of spine length" - "Whereas the stress fibre-like distribution of myosin 2b was dominant in COS-7 cells without endogenous FILIP, the number of cells with granular myosin 2b distribution surpassed that of cells with stress fibre-like distribution in the presence of FILIP (see Supplemental Fig. S3a, b online). We next investigated whether FILIP influenced the formation of actin stress fibres, as myosin 2 is a component of actin stress fibres21,22. The number of cells with actin stress fibres decreased in the presence of FILIP (see Supplemental Fig. S3c, d online). Because FILIP binds to the N-terminal domain of myosin 2b, which is essential for binding to actin fibres, and the binding of myosin 2b to actin fibres is essential for the function of myosin 2b, we hypothesised that FILIP interferes with the activity of myosin 2b. We then compared the appearance of NMHC IIb in COS-7 cells in the presence of the myosin 2b inhibitor blebbistatin. Blebbistatin binds to the myosin globular head domain and blocks the rigid binding of myosin 2b to actin23. ". Experimental description: - "The mice were maintained in the animal room at the Division of Laboratory Animal Resources,..."

Annotated activities:
1. activity of Myh10 [PMID 25220605]
   part of: postsynaptic actin cytoskeleton organization (occurs in glutamatergic synapse (part of hippocampal formation)) [PMID 25220605]

Gene products: Myh10